Proposed cooperative model of PagDMG6341, PagWD40, and PagPOLD4 in the base excision repair (BER) pathway of ‘84K’ poplar under 5‐AU stress
The PagDMG6341–PagWD40–PagPOLD4 Module Coordinates Base Excision Repair in ‘84K’ Poplar (Populus alba × P. glandulosa). Aoyu Ling, et al. Plant Biotechnol J. 2026 May;24(5). PMC13110183, F6

A proposed cooperative model of PagDMG6341, PagWD40, and PagPOLD4 in the base excision repair (BER) pathway of ‘84K’ poplar under 5‐AU stress. (A) During the S phase, 5‐AU, as a pyrimidine base analog, is incorporated into newly synthesised DNA strands, resulting in mismatched base pairs, single‐base damage, and replication arrest. (B) PagDMG6341 recognises the mismatched base and recruits PagWD40, initiating the BER process. (C) PagDMG6341 excises the mismatched base. (D) PagPOLD4, a component responsible for repairing AP sites, is recruited by PagWD40

Text mining of the figure suggests these Homo sapiens genes: ERVK-9, ERVK-11, ERVK-19, POLD4, BPIFA4P, HFM1
